HDAC5
Organism: Homo sapiens
Identifier: Q9UQL6
Protein name: Histone deacetylase 5

Regulation collected from pathway and interaction resources:
1. CAMK4 (Calcium/calmodulin-dependent protein kinase type IV) inhibits HDAC5 [HPRD, KEGG, PhosphoPoint, PhosphoSite, SIGNOR, iPTMnet, phosphoELM; PMID 11081517, 11114197, 15367659, 15728188, 16584705, 18184930, 18332134, 18692497, 18951085, 20188095, 20716686, 21081666, 21146494, 22243750, 23161540, 24120667, 24207022, 25012661, 28343149, 32485181, 12058061]
2. PRKD1 (Serine/threonine-protein kinase D1) inhibits HDAC5 [BioGRID, HPRD, PhosphoPoint, PhosphoSite, REACH, SIGNOR, Sparser, iPTMnet, phosphoELM; PMID 26137861, 11081517, 11114197, 15367659, 19655095, 20621068, 21357900, 22865920, 24219103, 25362149, 25514029, 28681592, 31784580, 32683534]
3. CAMK1 (Calcium/calmodulin-dependent protein kinase type 1) inhibits (majority of sources) or activates HDAC5 [Cui2007, HPRD, Kinexus, PhosphoPoint, PhosphoSite, SIGNOR, Wang, iPTMnet, phosphoELM; PMID 11081517, 11114197, 15367659, 15728188]
4. MEF2A (Myocyte-specific enhancer factor 2A) activates HDAC5 [BioGRID, Cui2007, HINT, HPRD, Wang; PMID 12626519, 10748098, 10737771]
5. PRKAA1 (5'-AMP-activated protein kinase catalytic subunit alpha-1) inhibits HDAC5 [HPRD, PhosphoSite, REACH, SIGNOR, Sparser, iPTMnet, phosphoELM; PMID 21892142, 27010499, 33505595]
6. PRKAA2 (5'-AMP-activated protein kinase catalytic subunit alpha-2) acts on HDAC5 [HPRD, PhosphoSite, dbPTM, iPTMnet, phosphoELM; PMID 11114197, 18184930, 18332134]
7. PRKAB1 (5'-AMP-activated protein kinase subunit beta-1) acts on HDAC5 [dbPTM; PMID 11114197, 18184930, 18332134]
8. SIK1 (Serine/threonine-protein kinase SIK1) acts on HDAC5 [BioGRID, HINT, REACH, Sparser, iPTMnet; PMID 23256157, 36806887, 30021947]
9. CAMK2G (Calcium/calmodulin-dependent protein kinase type II subunit gamma) inhibits HDAC5 [SIGNOR, Sparser, iPTMnet; PMID 11114197, 25362149]
10. PRKCD (Protein kinase C delta type) inhibits HDAC5 [HPRD, PhosphoSite, SIGNOR, Sparser, iPTMnet, phosphoELM; PMID 18332134, 21146494]
11. SIK2 (Serine/threonine-protein kinase SIK2) acts on HDAC5 [HINT, PhosphoSite; PMID 22462548, 23393134]
12. AURKB (Aurora kinase B) inhibits HDAC5 [PhosphoSite, SIGNOR, iPTMnet; PMID 22865920]
13. BCOR (BCL-6 corepressor) activates HDAC5 [HPRD, SIGNOR; PMID 10898795]
14. BCORL1 (BCL-6 corepressor-like protein 1) activates HDAC5 [SIGNOR; PMID 17379597]
15. DYRK1B (Dual specificity tyrosine-phosphorylation-regulated kinase 1B) inhibits HDAC5 [SIGNOR, iPTMnet; PMID 15546868]
16. GRK5 (G protein-coupled receptor kinase 5) inhibits HDAC5 [SIGNOR; PMID 23658733]
17. HIF1A (Hypoxia-inducible factor 1-alpha) activates HDAC5 [SPIKE, Wang; PMID 19071119]
18. MARK2 (Serine/threonine-protein kinase MARK2) acts on HDAC5 [HPRD, PhosphoSite, iPTMnet, phosphoELM; PMID 23349925]
19. PRKAA1+PRKAA2+PRKAB1+PRKAB2+PRKAG1+PRKAG2+PRKAG3 complex inhibits HDAC5 [SIGNOR; PMID 21892142]
20. PRKACA (cAMP-dependent protein kinase catalytic subunit alpha) activates HDAC5 [PhosphoSite, SIGNOR, iPTMnet; PMID 22865920]
21. PRKAG2 (5'-AMP-activated protein kinase subunit gamma-2) acts on HDAC5 [SIGNOR; PMID 21892142]
22. PRKCA (Protein kinase C alpha type) inhibits HDAC5 [SIGNOR; PMID 15367659]
23. PRKD2 (Serine/threonine-protein kinase D2) activates HDAC5 [HPRD, PhosphoSite, SIGNOR, iPTMnet, phosphoELM; PMID 18692497]
24. PRKD3 (Serine/threonine-protein kinase D3) activates HDAC5 [HPRD, PhosphoSite, SIGNOR, iPTMnet, phosphoELM; PMID 18692497]
25. PTK2 (Focal adhesion kinase 1) acts on HDAC5 [PhosphoSite, Sparser; PMID 32612176]
26. Signalling regulators without a cited paper, each inhibits HDAC5: CABIN1 [Cui2007, Wang]; GRK2 [Wang]
27. Signalling regulators without a cited paper, each acts on HDAC5: CAMK2A, CDK5, PKN1 [PhosphoSite, iPTMnet]; CAMK2D [iPTMnet]; CAMKK1 [HPRD, PhosphoSite, phosphoELM]; MAP3K7 [HPRD, PhosphoSite, iPTMnet, phosphoELM]
28. Transcription factors without a cited paper, each regulates transcription of HDAC5: MEF2B [HOCOMOCO, JASPAR, KEGG, ReMap, DoRothEA confidence C]
29. hsa-miR-125a targets the mRNA of HDAC5 [ncRDeathDB; PMID 25531695]
30. hsa-miR-134-5p targets the mRNA of HDAC5 [miRTarBase; PMID 32783377]
31. hsa-miR-423 targets the mRNA of HDAC5 [miRTarBase; PMID 32089706]
32. hsa-miR-4256 targets the mRNA of HDAC5 [miRTarBase; PMID 37415735]
33. hsa-miR-9-3p targets the mRNA of HDAC5 [miRDeathDB, ncRDeathDB; PMID 20519629]
34. 24756910 inhibits HDAC5 [SIGNOR; PMID 20143778]
35. Small molecules without a cited paper, each acts on HDAC5: 30323, 5311, 5352062, 6918638, 6918837 [CancerDrugsDB]
36. Phosphorylation at Ser259 by PRKD1 [HPRD, KEA, PhosphoSite, REACH, SIGNOR, Sparser; PMID 11081517, 11114197, 15367659, 19655095, 20621068, 21357900, 24219103, 25362149, 25514029, 28681592, 31784580, 32683534]; CAMK4 [KEA, PhosphoSite, SIGNOR, phosphoELM; PMID 11081517, 11114197, 15367659, 12058061]; PRKAB1 [PhosphoSite, SIGNOR, dbPTM; PMID 21892142, 11114197, 18184930, 18332134]; PRKAA2 [PhosphoSite, SIGNOR, dbPTM; PMID 21892142, 11114197, 18184930, 18332134]; PRKAA1 [PhosphoSite, REACH, SIGNOR, Sparser; PMID 21892142, 27010499, 33505595]; CAMK1 [HPRD, KEA, PhosphoSite, SIGNOR; PMID 11081517, 11114197, 15367659]; PRKCD [PhosphoSite, SIGNOR, Sparser; PMID 18332134, 21146494]; CAMK2G [SIGNOR, Sparser; PMID 11114197, 25362149]; PRKD2 [SIGNOR; PMID 18692497]; PRKAG2 [SIGNOR; PMID 21892142]; PRKAG1 [SIGNOR; PMID 21892142]; PRKAG3 [SIGNOR; PMID 21892142]; PRKAB2 [SIGNOR; PMID 21892142]; PRKD3 [SIGNOR; PMID 18692497]; PRKCA [SIGNOR; PMID 15367659]; CAMK2A [PhosphoSite]; MAP3K7 [PhosphoSite]; MARK2 [PhosphoSite]; SIK2 [PhosphoSite]
37. Phosphorylation at Ser260 by CAMK4 [HPRD, KEA, PhosphoSite, phosphoELM; PMID 11081517, 11114197, 15367659]; PRKD1 [HPRD, KEA, PhosphoSite, phosphoELM; PMID 11081517, 11114197, 15367659]; CAMK1 [HPRD, KEA, PhosphoSite, phosphoELM; PMID 11081517, 11114197, 15367659]; PRKAA2 [HPRD, PhosphoSite, phosphoELM]; PRKAA1 [HPRD, PhosphoSite, phosphoELM]; PRKCD [HPRD, PhosphoSite, phosphoELM]; MAP3K7 [HPRD, PhosphoSite, phosphoELM]; MARK2 [HPRD, PhosphoSite, phosphoELM]; CAMKK1 [HPRD, PhosphoSite, phosphoELM]
38. Phosphorylation at Ser278 by AURKB [PhosphoSite, SIGNOR; PMID 22865920]
39. Phosphorylation at Ser279 by PRKACA [PhosphoSite, SIGNOR; PMID 22865920]; DYRK1B [SIGNOR; PMID 15546868]; AURKB [PhosphoSite]; CDK5 [PhosphoSite]
40. Phosphorylation at Ser280 by PRKACA [PhosphoSite]
41. Phosphorylation at Thr292 by PKN1 [PhosphoSite]
42. Phosphorylation at Thr293 by PKN1 [PhosphoSite]
43. Phosphorylation at Ser498 by PRKD1 [HPRD, KEA, PhosphoSite, REACH, SIGNOR, Sparser; PMID 11081517, 11114197, 15367659, 19655095, 20621068, 21357900, 22865920, 24219103, 25362149, 28681592, 31784580, 32683534]; CAMK4 [KEA, PhosphoSite, SIGNOR, phosphoELM; PMID 11081517, 11114197, 15367659, 12058061]; PRKAB1 [PhosphoSite, SIGNOR, dbPTM; PMID 21892142, 11114197, 18184930, 18332134]; PRKAA2 [PhosphoSite, SIGNOR, dbPTM; PMID 21892142, 11114197, 18184930, 18332134]; CAMK1 [HPRD, KEA, PhosphoSite, SIGNOR; PMID 11081517, 11114197, 15367659, 15728188]; PRKAA1 [PhosphoSite, REACH, SIGNOR, Sparser; PMID 21892142, 27010499]; CAMK2G [SIGNOR, Sparser; PMID 11114197, 25362149]; PRKD2 [PhosphoSite, SIGNOR; PMID 18692497]; PRKAG2 [SIGNOR; PMID 21892142]; PRKAG1 [SIGNOR; PMID 21892142]; PRKAG3 [SIGNOR; PMID 21892142]; PRKAB2 [SIGNOR; PMID 21892142]; PRKCD [SIGNOR; PMID 18332134]; PRKD3 [PhosphoSite, SIGNOR; PMID 18692497]; PRKCA [SIGNOR; PMID 15367659]; CAMK2A [PhosphoSite]
44. Phosphorylation at Ser499 by CAMK4 [HPRD, KEA, PhosphoSite, phosphoELM; PMID 11081517, 11114197, 15367659]; PRKD1 [HPRD, KEA, PhosphoSite, phosphoELM; PMID 11081517, 11114197, 15367659]; CAMK1 [HPRD, KEA, PhosphoSite, phosphoELM; PMID 11081517, 11114197, 15367659]; PRKAA2 [HPRD, PhosphoSite, phosphoELM]; PRKAA1 [HPRD, PhosphoSite, phosphoELM]; PRKD2 [HPRD, PhosphoSite, phosphoELM]; PRKD3 [HPRD, PhosphoSite, phosphoELM]; CAMKK1 [HPRD, PhosphoSite, phosphoELM]
45. Phosphorylation at Tyr642 by PTK2 [PhosphoSite, Sparser; PMID 32612176]
46. Binding partners, no direction known: ANKRA2 [ELM, HINT, HPRD, LMPID; PMID 16236793, 22649097, 15964851, 25752541, 35044719]; BCL6 [HINT, HPRD, SPIKE; PMID 11929873, 16147992, 17145710]; BRMS1 [HPRD, SPIKE; PMID 16919237, 17145710]; CBX5 [HPRD, Wang; PMID 12242305]; EEF1G [HPRD, SPIKE; PMID 16169070]; GABARAP [HPRD, SPIKE; PMID 16169070]; GNB1 [HPRD, Wang; PMID 16221676]; HDAC3 [HPRD, MPPI, Wang; PMID 10220385, 11466315, 11804585]; HDAC5 [HPRD, HuRI; PMID 10898795]; HDAC9 [SPIKE, Wang; PMID 15194749]; HR [HPRD, Wang; PMID 11641275]; NCOR1 [HINT, HPRD, SPIKE, Wang; PMID 10640275, 10860984, 23752268, 16713569]; NCOR2 [HINT, HPRD, Lit-BM-17; PMID 10640275, 10869435]; NRIP1 [HPRD, Lit-BM-17, Wang; PMID 15060175]; RFXANK [ELM, HPRD, LMPID; PMID 16236793, 22649097, 15964851]; SFN [HINT, HPRD, Lit-BM-17; PMID 15367659, 15923258, 23752268]; YWHAB [HINT, HPRD; PMID 23752268, 24255178, 33961781, 35271311, 10869435]; YWHAE [HINT, HPRD, IntAct; PMID 10737771, 10869435, 11114197, 23752268, 35271311]; YWHAG [BioGRID, HINT; PMID 18951085, 23752268, 33961781, 35271311]; YWHAQ [BioGRID, Cui2007, HINT, Lit-BM-17, Wang; PMID 20716686, 15367659, 23752268, 33961781, 23393134]; YWHAZ [HINT, IntAct, SPIKE; PMID 15161933, 23752268, 33961781, 35271311]; ZBTB16 [HINT, HPRD; PMID 11929873, 15467736]

Intercellular roles and location: intracellular, receptor
NetPath pathways: B cell receptor (BCR)